EC 3.1.4.12: sphingomyelin phosphodiesterase (BRENDA) (part 1 of 12)
KEGG pathways: Biosynthesis of secondary metabolites; Glycerophospholipid metabolism; Purine metabolism; Sphingolipid metabolism
MetaCyc pathways: phosphatidylglycerol degradation; phospholipases; sphingolipid biosynthesis (mammals); sphingomyelin metabolism

Protein in Homo sapiens: studied in [Spence 1989, Zou 1989, Vanha-Perttula 1988, Quintern 1987, Rousson 1987, Christmanou 1985, Schram 1984, Weitz 1983, Sakuragawa 1982, Jones 1981, Yamanaka 1981, Callahan 1981, Callahan 1978, Pentchev 1977, Yamaguchi 1977, Okazaki 1994, Lansmann 1996, Duan 1997, Mansat 1997, Chatterjee 1999, Bartelsen 1998, Samet 1999, Miura 2004, Tomiuk 2000, Lansmann 2000]; studied in [Oeoerni 2005, Wu 2005, Wu 2006, Duan 2006a, Koelzer 2004a, Di Marzio 2005, Liu 2006, Wu 2004, Koelzer 2004b, Knapp 2005, Pittis 2004, Kashkar 2005, Mari 2004, Testai 2004a, Testai 2004b, Takahashi 2005, Grammatikos 2007, Martin 2007, De Palma 2006, Dastani 2007, Ion 2006, Duan 2007b, Castillo 2007a, Castillo 2007b, Tani 2007]; studied in [Clarke 2007, Walton 2006, Coll 2007, Kornhuber 2008, Adamy 2007, Duan 2006b, Cheng 2007b, Bock 2007, Jafurulla 2008, Kim 2008, Andersson 2008, Dodge 2009, Smith 2008a, Corcoran 2008, Ziegler 2009, Clarke 2008, Smith 2008b, Zhang 2009b, Cheng 2009, Arenz 2010, Clarke 2011, Jenkins 2011, Perrotta 2010, Kumagai 2012, Miller 2012]; studied in [He 2014, Bai 2015, Klutzny 2017, Collenburg 2017]; controls and patients with different variants of Gaucher disease [Christomanou 1986]; Niemann-Pick disease patients [He 1999]; SMPD2 (O60906) [Tepper 2001, Zhou 2004]; haSMase deficiency due to mutations in haSMase gene leads to Niemann-Pick disease, an autosomal recessive sphingolipidosis [Lansmann 2003]; one form of Niemann-Pick disease is caused by a deficiency of acid sphingomyelinase [Qiu 2003]; ENPP7 (Q6UWV6) [Duan 2003, Gorelik 2017]; nSMase2 expression is up-regulated during cell growth [Marchesini 2004]; SMPD3 (Q9NY59) [Hofmann 2000]; SMPD4 (Q9NXE4) [Krut 2006]; patients with atopic dermatitis [Jensen 2004]; SMPD2 (O60906), SMPD3 (Q9NY59) (SMPD2 (O60906): nSMase1 or smpd2; nSMase1 or smpd2; SMPD3 (Q9NY59): nSMase2; nSMase2) [Clarke 2006a]; acid sphingomyelinase, gene SMPD-1 [Lee 2007]; isozymes nSMase2 and nSMase1 [Clarke 2006b]; ENPP7 (Q6UWV6) (gene ENPP7; gene ENPP7) [Cheng 2007a]; healthy individuals and patient with chronic heart failure [Doehner 2007]; gene SMPD1 [Zeidan 2007, Muehle 2013]; SMPD1 (Q8IUN0) (gene SMPD1) [Traini 2014]; SMPD1 (P17405) (gene SMPD1) [Toth 2012]; SMPD1 (E9LUE7), SMPD1 (E9LUE8), SMPD1 (E9LUE9), SMPD1 (P17405) (SMPD1 (E9LUE7): acid sphingomyelinase, splicing form ASM-5; gene SMPD1; SMPD1 (E9LUE8): acid sphingomyelinase, splicing form ASM-6; gene SMPD1; SMPD1 (E9LUE9): acid sphingomyelinase, splicing form ASM-7; gene SMPD1; SMPD1 (P17405): acid sphingomyelinase, splicing forms ASM-1 to ASM-4; gene SMPD1) [Rhein 2012]
Protein in Homo sapiens: SMPDL3A (Q92484) [Lim 2016]; SMPD1 (P17405) [Xiong 2016]
Reaction and mechanism in Homo sapiens: a sphingomyelin + H2O = a ceramide + phosphocholine (catalytic mechanism, a number of key residues involved in metal binding and catalysis are conserved in neutral sphingomyelinases) [Clarke 2006a]; a sphingomyelin + H2O = a ceramide + phosphocholine (catalytic mechanism, a number of key residues involved in metal binding and catalysis are conserved in neutral sphingomyelinases, histidine residues, His136 and His272, are essential for catalysis) [Clarke 2006a]
Natural substrates and products in Homo sapiens: sphingomyelin + H2O -> ? [Spence 1989, Zou 1989, Vanha-Perttula 1988, Quintern 1987, Rousson 1987, Schram 1984, Sakuragawa 1982, Jones 1981, Yamanaka 1981, Callahan 1981, Pentchev 1977, Yamaguchi 1977, Samet 1999]; sphingomyelin + H2O -> N-acylsphingosine + choline phosphate [Tepper 2001, Lansmann 2003, Miura 2004, Tomiuk 2000, Qiu 2003, Duan 2003, Marchesini 2004, Lansmann 2000, Hofmann 2000, De Palma 2006, Dastani 2007, Cheng 2007a, Castillo 2007a, Castillo 2007b, Tani 2007, Clarke 2007, Walton 2006, Coll 2007, Kornhuber 2008]; nSMase2 functions as a growth suppressor in MCF-7 cells, linking confluence to the G0/G1 cell cycle check point [Marchesini 2004]; spingomyelinase induces aggregation and fusion of small very low-density lipoprotein and intermediate-density lipoprotein particles and increases their retention to human arterial proteoglycans [Oeoerni 2005]; platelet-activating factor + H2O -> 1-O-alkyl-2-acetyl-sn-glycerol + choline phosphate (the enzyme cleaves the phosphocholine head group from platelet-activating factor. Potential protective effect of the enzyme against inflammatory bowel disease and colon cancer) [Wu 2006]; platelet-inactivating factor + H2O -> 1-O-alkyl-2-acetyl-sn-glycerol + choline phosphate + ? (alk-SMase hydrolyses and inactivates platelet-activating factor by a phospholipase C activity, alk-SMase cleaves the phosphocholine head group from PAF and generates 1-O-alkyl-2-acetyl-sn-glycerol) [Wu 2006]; sphingomyelin + H2O -> N-acylsphingosine + choline phosphate (intestinal alkaline sphingomyelinase hydrolyses sphingomyelin to generate ceramide in the intestinal tract, it may protect the intestinal mucosa from inflammation and tumorigenesis, overview) [Wu 2006]; sphingomyelin + H2O -> N-acylsphingosine + choline phosphate (the enzyme is down regulated in human long-standing ulcerative colitis and colonic adenocarcinoma. Mutations of the enzyme found in colon cancer cells. IN the small intestine, alk-SMase is the key enzyme for sphingomyelin digestion. The hydrolysis of sphingomyelin may affect the cholesterol uptake and have impact on sphingomyelin levels in plasma lipoproteins) [Duan 2006a]; Niemann Pick disease is an autosomal recessive disorder due to the deficit of lysosomal acid sphingomyelinase, which results in intracellular accumulation of sphingomyelin. Identification of nine novel mutations among Italian Niemann Pick type B patients and characterization of in vivo functional in-frame start codon [Pittis 2004]
Natural substrates and products in Homo sapiens: UV light-triggered ASMase activation is essentially required for bax conformational change leading to mitochondrial release of pro-apoptotic factors like cytochrome c and Smac [Kashkar 2005]; acidic sphingomyelinase downregulates the liver-specific methionine adenosyltransferase 1A, contributing to tumor necrosis factor - induced lethal hepatitis [Mari 2004]; patients with atopic dermatitis show reduced activities of acid and neutral sphingomyelinase. The reduced acid sphingomyelinase activity may be partially responsible for the reduced content of stratum corneum ceramides. Reduced neutral sphingomyelinase activity may lead to changes in signal transduction, thereby regulating differentiation. The resulting reduction in involucrin could cause the reduced number of covalently bound ceramides in atopic dermatitis [Jensen 2004]; caspase 8 activates neutral sphingomyelinase in rafts in oligodendrocytes [Testai 2004b]; an inherited deficiency of this enzymatic activity results in the type A and B forms of Niemann-Pick disease [Takahashi 2005]; sphingomyelin + H2O -> N-acylsphingosine + choline phosphate (ex vivo redox regulation of nSMase-1 activity in HEK293 cells through a redox GSH-dependent mechanism, overview) [Martin 2007]; neutral sphingomyelinase 2, sphingosine kinase 1, and sphingosine 1 phosphate receptors are essentially involved in endothelial nitric oxide synthase activation by tumor necrosis factor alpha, regulation of the pathway, overview [De Palma 2006]; sphingomyelin + H2O -> N-acylsphingosine + choline phosphate (neutral sphingomyelinases are considered major candidates for mediating the stress-induced production of ceramide, regulation, physiological, and pathological roles of these proteins, overview) [Clarke 2006a]; sphingomyelin + H2O -> N-acylsphingosine + choline phosphate (neutral sphingomyelinases are considered major candidates for mediating the stress-induced production of ceramide, regulation, physiological, and pathological roles of these proteins, overview, signaling roles of nSMase2 implicated in apoptosis, inflammation, cell growth, and differentiation, and Alzheimer disease, overview) [Clarke 2006a]; sphingomyelin + H2O -> N-acylsphingosine + choline phosphate (degradation of sphingomyelin) [Lee 2007]; sphingomyelin + H2O -> N-acylsphingosine + choline phosphate (nSMase2 is the key enzyme involved in apoptosis and stress-induced ceramide production by sphingomyelin hydrolysis, enzyme and ceramide signaling pathway regulation, the plasma membrane redox system is involved in regulation of the enzyme, overview) [Clarke 2006b]
Natural substrates and products in Homo sapiens: common polymorphisms of the SMPD1 gene occur in Niemann-Pick disease type A and B, the two common coding variants at the SMPD1 gene locus are not associated with low HDL-cholesterol levels in the French Canadian population, overview [Dastani 2007]; sphingomyelin + H2O -> N-acylsphingosine + choline phosphate (the enzyme is involved in ceramide signaling, enzyme regulation and ceramide metabolism with galectin-I signaling, overview) [Ion 2006]; sphingomyelin + H2O -> N-acylsphingosine + choline phosphate (secretory sphingomyelinase is upregulated in chronic heart failure, S-SMase further correlates with reduced skeletal quadriceps muscle strength as well as impaired peripheral vasodilator capacity, physiological function and parameters of S-SMase in heart tissue, overview) [Doehner 2007]; Alk-SMase reduces the lysophosphatidic acid formation by hydrolyzing lysophosphatidylcholine to monoacylglycerol, potential biological functions, overview [Duan 2007b]; sphingomyelin + H2O -> N-acylsphingosine + choline phosphate (Alk-SMase activity decreases with age, both Alk-SMase and N-CDase play a role in the regulation of cholesterol absorption in the small intestine, as the sphingosine in the gut is a product of a concerted action of these two enzymes, mechanism, overview, dietary SM inhibits colonic carcinogenesis by a mechanism related to SM digestion in the gut, overview) [Duan 2007b]; reactive oxygen species, e.g. hydrogen peroxide, specifically activate neutral sphingomyelinase 2 to generate ceramide and induce apoptosis in airway epithelial cells, different oxidants modulate different enzymes of the ceramide generating machinery to induce apoptosis in airway epithelial cells, overview [Castillo 2007a]; exposure to the NO donors promotes an increase in the protein-protein interaction between acidic sphingomyelinase and caspase-3, with aSMase sequestering caspase-3 and preventing its cleavage and inhibiting apoptosis, overview [Castillo 2007b]; sphingomyelin + H2O -> N-acylsphingosine + choline phosphate (ASMase is required for phorbol 12-myristate 13-acetate-induced ceramide formation involving protein kinase Cdelta, overview) [Zeidan 2007]; role for nSMase2 in pro-inflammatory responses induced by TNF-alpha as a regulator of adhesion proteins, both p38-alpha MAPK and nSMase2 are involved in the TNF-alpha-stimulated up-regulation of the adhesion proteins vascular cell adhesion molecule-1 and intercellular adhesion molecule-1 [Clarke 2007]

References:
[Spence 1989] Spence, M.W.; Byers, D.M.; Palmer, F.B.St.C.; Cook, H.W. A new Zn2+-stimulated sphingomyelinase in fetal bovine serum (1989), J. Biol. Chem., 264, 5358-5363.
[Zou 1989] Zou, L.; Kojima, N.; Kito, M.; Yagi, K. Purification to homogeneity of human placental acid sphingomyelinase (1989), Biotechnol. Appl. Biochem., 11, 217-225.
[Vanha-Perttula 1988] Vanha-Perttula, T. Sphingomyelinases in human, bovine and porcine seminal plasma (1988), FEBS Lett., 233, 263-267.
[Quintern 1987] Quintern, L.E.; Weitz, G.; Nehrkorn, H.; Tager, J.M.; Schram, A.W.; Sandhoff, K. Acid sphingomyelinase from human urine: purification and characterization (1987), Biochim. Biophys. Acta, 922, 323-336.
[Rousson 1987] Rousson, R.; Bonnet, J.; Louisot, P.; Vanier, M.T. Presence of immunoreactive material in Niemann-Pick type A placenta using anti-sphingomyelinase rabbit gammaglobulins (1987), Biochim. Biophys. Acta, 924, 502-508.
[Christomanou 1986] Christomanou, H.; Aignesberger, A.; Linke, R.P. Immunochemical characterization of two activator proteins stimulating enzymic sphingomyelin degradation in vitro. Absence of one of them in a human Gaucher disease variant (1986), Biol. Chem. Hoppe-Seyler, 367, 879-890.
[Christmanou 1985] Christmanou, H.; Kleinschmidt, T. Isolation of two forms of an activator protein for the enzymic sphingomyelin degradation from human Gaucher spleen (1985), Biol. Chem. Hoppe-Seyler, 366, 245-256.
[Schram 1984] Schram, A.W.; Weitz, G.; Driessen, M.; Brouwer-Kelder, E.M.; Sandhoff, K.; Barranger, J.A.; Tager, J.M. Immunological properties of urinary sphingomyelinase (1984), Biochem. Soc. Trans., 12, 1027-1028.
[Weitz 1983] Weitz, G.; Lindl, T.; Hinrichs, U.; Sandhoff, K. Release of sphingomyelin phosphodiesterase (acid sphingomyelinase) by ammonium chloride from CL 1D mouse L-cells and human fibroblasts. Partial purification and characterization of the exported enzymes (1983), Hoppe-Seyler's Z. Physiol. Chem., 364, 863-871.
[Sakuragawa 1982] Sakuragawa, N. Acid sphingomyelinase of human placenta: purification, properties, and 125iodine labeling (1982), J. Biochem., 92, 637-646.
[Jones 1981] Jones, C.S.; Shankaran, P.; Callahan, J.W. Purification of sphingomyelinase to apparent homogeneity by using hydrophobic chromatography (1981), Biochem. J., 195, 373-382.
[Yamanaka 1981] Yamanaka, T.; Hanada, E.; Suzuki, K. Acid sphingomyelinase of human brain. Improved purification procedures and characterization (1981), J. Biol. Chem., 256, 3884-3889.
[Callahan 1981] Callahan, J.W.; Gerrie, J.; Jones, C.S.; Shankaran, P. Studies on the hydrophobic properties of sphingomyelinase (1981), Biochem. J., 193, 275-283.
[Callahan 1978] Callahan, J.W.; Shankaran, P.; Khalil, M.; Gerrie, J. Sphingomyelinases in human tissues. IV. Purification of sphingomyelinase from human placenta and effect of Triton X-100 (1978), Can. J. Biochem., 56, 885-891.
[Pentchev 1977] Pentchev, P.G.; Brady, R.O.; Gal, A.E.; Hibbert, S.R. The isolation and characterization of sphingomyelinase from human placental tissue (1977), Biochim. Biophys. Acta, 488, 312-321.
[Yamaguchi 1977] Yamaguchi, S.; Suzuki, K. Purification and characterization of sphingomyelinase from human brain (1977), J. Biol. Chem., 252, 3805-3813.
[Okazaki 1994] Okazaki, T.; Bielawska, A.; Domae, N.; Bell, R.M.; Hannun, Y.A. Characteristics and partial purification of a novel cytosolic, magnesium-independent, neutral sphingomyelinase activated in the early signal transduction of 1alpha,25-dihydroxyvitamin D3-induced HL-60 cell differentiation (1994), J. Biol. Chem., 269, 4070-4077.
[Lansmann 1996] Lansmann, S.; Ferlinz, K.; Hurwitz, R.; Bartelsen, O.; Glombitza, G.; Sandhoff, K. Purification of acid sphingomyelinase from human placenta: Characterization and N-terminal sequence (1996), FEBS Lett., 399, 227-231.
[Duan 1997] Duan, R.D.; Nilsson, A. Purification of a newly identified alkaline sphingomyelinase in human bile and effects of bile salts and phosphatidylcholine on enzyme activity (1997), Hepatology, 26, 823-830.
[Mansat 1997] Mansat, V.; Bettaieb, A.; Levade, T.; Laurent, G.; Jaffrezou, J.P. Serine protease inhibitors block neutral sphingomyelinase activation, ceramide generation, and apoptosis triggered by daunorubicin (1997), FASEB J., 11, 695-702.
[Chatterjee 1999] Chatterjee, S.; Han, H.; Rollins, S.; Cleveland, T. Molecular cloning, characterization, and expression of a novel human neutral sphingomyelinase (1999), J. Biol. Chem., 274, 37407-37412.
[Bartelsen 1998] Bartelsen, O.; Lansmann, S.; Nettersheim, M.; Le mM, T.; Ferlinz, K.; Sandhoff, K. Expression of recombinant human acid sphingomyelinase in insect Sf21 cells: purification, processing and enzymatic characterization (1998), J. Biotechnol., 63, 29-40.
[He 1999] He, X.; Miranda, S.R.P.; Xiong, X.; Dagan, A.; Gatt, S.; Schuchman, E.H. Characterization of human acid sphingomyelinase purified from the media of overexpressing chinese hamster ovary cells (1999), Biochim. Biophys. Acta, 1432, 251-264.
[Samet 1999] Samet, D.; Barenholz, Y. Characterization of acidic and neutral sphingomyelinase activities in crude extracts of HL-60 cells (1999), Chem. Phys. Lipids, 102, 65-77.
[Tepper 2001] Tepper, A.D.; Ruurs, P.; Borst, J.; van Blitterswijk, W.J. Effect of overexpression of a neutral sphingomyelinase on CD95-induced ceramide production and apoptosis (2001), Biochem. Biophys. Res. Commun., 280, 634-639.
[Lansmann 2003] Lansmann, S.; Schuette, C.G.; Bartelsen, O.; Hoernschemeyer, J.; Linke, T.; Weisgerber, J.; Sandhoff, K. Human acid sphingomyelinase: Assignment of the disulfide bond pattern (2003), Eur. J. Biochem., 270, 1076-1088.
[Miura 2004] Miura, Y.; Gotoh, E.; Nara, F.; Nishijima, M.; Hanada, K. Hydrolysis of sphingosylphosphocholine by neutral sphingomyelinases (2004), FEBS Lett., 557, 288-292.
[Tomiuk 2000] Tomiuk, S.; Zumbansen, M.; Stoffel, W. Characterization and subcellular localization of murine and human magnesium-dependent neutral sphingomyelinase (2000), J. Biol. Chem., 275, 5710-5717.
[Qiu 2003] Qiu, H.; Edmunds, T.; Baker-Malcolm, J.; Karey, K.P.; Estes, S.; Schwarz, C.; Hughes, H.; Van Patten, S.M. Activation of human acid sphingomyelinase through modification or deletion of C-terminal cysteine (2003), J. Biol. Chem., 278, 32744-32752.
[Duan 2003] Duan, R.D.; Bergman, T.; Xu, N.; Wu, J.; Cheng, Y.; Duan, J.; Nelander, S.; Palmberg, C.; Nilsson, A. Identification of human intestinal alkaline sphingomyelinase as a novel ecto-enzyme related to the nucleotide phosphodiesterase family (2003), J. Biol. Chem., 278, 38528-38536.
[Marchesini 2004] Marchesini, N.; Osta, W.; Bielawski, J.; Luberto, C.; Obeid, L.M.; Hannun, Y.A. Role for mammalian neutral sphingomyelinase 2 in confluence-induced growth arrest of MCF7 cells (2004), J. Biol. Chem., 279, 25101-25111.
[Lansmann 2000] Lansmann, S.; Bartelsen, O.; Sandhoff, K. Purification and characterization of recombinant human acid sphingomyelinase expressed in insect Sf21 cells (2000), Methods Enzymol., 311, 149-156.
[Hofmann 2000] Hofmann, K.; Tomiuk, S.; Wolff, G.; Stoffel, W. Cloning and characterization of the mammalian brain-specific, Mg2+-dependent neutral sphingomyelinase (2000), Proc. Natl. Acad. Sci. USA, 97, 5895-5900.
[Oeoerni 2005] Oeoerni, K.; Posio, P.; Ala-Korpela, M.; Jauhiainen, M.; Kovanen, P.T. Sphingomyelinase induces aggregation and fusion of small very low-density lipoprotein and intermediate-density lipoprotein particles and increases their retention to human arterial proteoglycans (2005), Arterioscler. Thromb. Vasc. Biol., 25, 1678-1683.
[Wu 2005] Wu, J.; Hansen, G.H.; Nilsson, A.; Duan, R.D. Functional studies of human intestinal alkaline sphingomyelinase by deglycosylation and mutagenesis (2005), Biochem. J., 386, 153-160.
[Wu 2006] Wu, J.; Nilsson, A.; Jonsson, B.A.; Stenstad, H.; Agace, W.; Cheng, Y.; Duan, R.D. Intestinal alkaline sphingomyelinase hydrolyses and inactivates platelet-activating factor by a phospholipase C activity (2006), Biochem. J., 394, 299-308.
[Duan 2006a] Duan, R.D. Alkaline sphingomyelinase: An old enzyme with novel implications (2006), Biochim. Biophys. Acta, 1761, 281-291.
[Koelzer 2004a] Koelzer, M.; Ferlinz, K.; Bartelsen, O.; Hoops, S.L.; Lang, F.; Sandhoff, K. Functional characterization of the postulated intramolecular sphingolipid activator protein domain of human acid sphingomyelinase (2004), Biol. Chem., 385, 1193-1195.
[Di Marzio 2005] Di Marzio, L.; Di Leo, A.; Cinque, B.; Fanini, D.; Agnifili, A.; Berloco, P.; Linsalata, M.; Lorusso, D.; Barone, M.; De Simone, C.; Cifone, M.G. Detection of alkaline sphingomyelinase activity in human stool: Proposed role as a new diagnostic and prognostic marker of colorectal cancer (2005), Cancer Epidemiol. Biomarkers Prev., 14, 856-862.
[Liu 2006] Liu, F.; Cheng, Y.; Wu, J.; Tauschel, H.D.; Duan, R.D. Ursodeoxycholic acid differentially affects three types of sphingomyelinase in human colon cancer Caco 2 cells (2006), Cancer Lett., 235, 141-146.
[Wu 2004] Wu, J.; Cheng, Y.; Nilsson, A.; Duan, R.D. Identification of one exon deletion of intestinal alkaline sphingomyelinase in colon cancer HT-29 cells and a differentiation-related expression of the wild-type enzyme in Caco-2 cells (2004), Carcinogenesis, 25, 1327-1333.
[Koelzer 2004b] Koelzer, M.; Werth, N.; Sandhoff, K. Interactions of acid sphingomyelinase and lipid bilayers in the presence of the tricyclic antidepressant desipramine (2004), FEBS Lett., 559, 96-98.
[Knapp 2005] Knapp, P.; Dobrzyn, A.; Gorski, J. Ceramides, sphinganine, sphingosine and acid sphingomyelinases in the human umbilical cord blood (2005), Horm. Metab. Res., 37, 433-437.
[Pittis 2004] Pittis, M.G.; Ricci, V.; Guerci, V.I.; Marcais, C.; Ciana, G.; Dardis, A.; Gerin, F.; Stroppiano, M.; Vanier, M.T.; Filocamo, M.; Bembi, B. Acid sphingomyelinase: identification of nine novel mutations among Italian Niemann pick type B patients and characterization of in vivo functional in-frame start codon (2004), Hum. Mutat., 24, 186-187.
[Kashkar 2005] Kashkar, H.; Wiegmann, K.; Yazdanpanah, B.; Haubert, D.; Kroenke, M. Acid sphingomyelinase is indispensable for UV light-induced Bax conformational change at the mitochondrial membrane (2005), J. Biol. Chem., 280, 20804-20813.
[Krut 2006] Krut, O.; Wiegmann, K.; Kashkar, H.; Yazdanpanah, B.; Kronke, M. Novel tumor necrosis factor-responsive mammalian neutral sphingomyelinase-3 is a C-tail-anchored protein (2006), J. Biol. Chem., 281, 13784-13793.
[Mari 2004] Mari, M.; Colell, A.; Morales, A.; Paneda, C.; Varela-Nieto, I.; Garcia-Ruiz, C.; Fernandez-Checa, J.C. Acidic sphingomyelinase downregulates the liver-specific methionine adenosyltransferase 1A, contributing to tumor necrosis factor-induced lethal hepatitis (2004), J. Clin. Invest., 113, 895-904.
[Jensen 2004] Jensen, J.M.; Folster-Holst, R.; Baranowsky, A.; Schunck, M.; Winoto-Morbach, S.; Neumann, C.; Schutze, S.; Proksch, E. Impaired sphingomyelinase activity and epidermal differentiation in atopic dermatitis (2004), J. Invest. Dermatol., 122, 1423-1431.
[Testai 2004a] Testai, F.D.; Landek, M.A.; Goswami, R.; Ahmed, M.; Dawson, G. Acid sphingomyelinase and inhibition by phosphate ion: role of inhibition by phosphatidyl-myo-inositol 3,4,5-triphosphate in oligodendrocyte cell signaling (2004), J. Neurochem., 89, 636-644.
[Testai 2004b] Testai, F.D.; Landek, M.A.; Dawson, G. Regulation of sphingomyelinases in cells of the oligodendrocyte lineage (2004), J. Neurosci. Res., 75, 66-74.
[Zhou 2004] Zhou, Q.; Band, M.R.; Hernandez, A.; Liu, Z.L.; Kummerow, F.A. 27-Hydroxycholesterol inhibits neutral sphingomyelinase in cultured human endothelial cells (2004), Life Sci., 75, 1567-1577.
[Takahashi 2005] Takahashi, I.; Takahashi, T.; Mikami, T.; Komatsu, M.; Ohura, T.; Schuchman, E.H.; Takada, G. Acid sphingomyelinase: Relation of 93Lysine residue on the ratio of intracellular to secreted enzyme activity (2005), Tohoku J. Exp. Med., 206, 333-340.
[Grammatikos 2007] Grammatikos, G.; Teichgraeber, V.; Carpinteiro, A.; Trarbach, T.; Weller, M.; Hengge, U.R.; Gulbins, E. Overexpression of acid sphingomyelinase sensitizes glioma cells to chemotherapy (2007), Antioxid. Redox Signal., 9, 1449-1456.
[Martin 2007] Martin, S.F.; Sawai, H.; Villalba, J.M.; Hannun, Y.A. Redox regulation of neutral sphingomyelinase-1 activity in HEK293 cells through a GSH-dependent mechanism (2007), Arch. Biochem. Biophys., 459, 295-300.
[De Palma 2006] De Palma, C.; Meacci, E.; Perrotta, C.; Bruni, P.; Clementi, E. Endothelial nitric oxide synthase activation by tumor necrosis factor alpha through neutral sphingomyelinase 2, sphingosine kinase 1, and sphingosine 1 phosphate receptors (2006), Arterioscler. Thromb. Vasc. Biol., 26, 99-105.
[Clarke 2006a] Clarke, C.J.; Snook, C.F.; Tani, M.; Matmati, N.; Marchesini, N.; Hannun, Y.A. The extended family of neutral sphingomyelinases (2006), Biochemistry, 45, 11247-11256.
[Lee 2007] Lee, C.Y.; Tamura, T.; Rabah, N.; Lee, D.Y.; Ruel, I.; Hafiane, A.; Iatan, I.; Nyholt, D.; Laporte, F.; Lazure, C.; Wada, I.; Krimbou, L.; Genest, J. Carboxyl-terminal disulfide bond of acid sphingomyelinase is critical for its secretion and enzymatic function (2007), Biochemistry, 46, 14969-14978.
[Clarke 2006b] Clarke, C.J.; Hannun, Y.A. Neutral sphingomyelinases and nSMase2: bridging the gaps (2006), Biochim. Biophys. Acta, 1758, 1893-1901.
[Dastani 2007] Dastani, Z.; Ruel, I.L.; Engert, J.C.; Genest, J.; Marcil, M. Sphingomyelin phosphodiesterase-1 (SMPD1) coding variants do not contribute to low levels of high-density lipoprotein cholesterol (2007), BMC Med. genet., 8, 79.
[Cheng 2007a] Cheng, Y.; Wu, J.; Hertervig, E.; Lindgren, S.; Duan, D.; Nilsson, A.; Duan, R.D. Identification of aberrant forms of alkaline sphingomyelinase (NPP7) associated with human liver tumorigenesis (2007), Br. J. Cancer, 97, 1441-1448.
[Ion 2006] Ion, G.; Fajka-Boja, R.; Kovacs, F.; Szebeni, G.; Gombos, I.; Czibula, A.; Matko, J.; Monostori, E. Acid sphingomyelinase mediated release of ceramide is essential to trigger the mitochondrial pathway of apoptosis by galectin-1 (2006), Cell. Signal., 18, 1887-1896.
[Doehner 2007] Doehner, W.; Bunck, A.C.; Rauchhaus, M.; von Haehling, S.; Brunkhorst, F.M.; Cicoira, M.; Tschope, C.; Ponikowski, P.; Claus, R.A.; Anker, S.D. Secretory sphingomyelinase is upregulated in chronic heart failure: a second messenger system of immune activation relates to body composition, muscular functional capacity, and peripheral blood flow (2007), Eur. Heart J., 28, 821-828.
[Duan 2007b] Duan, R. Sphingomyelinase and ceramidase in the intestinal tract (2007), Eur. J. Lipid Sci. Technol., 109, 987-993.
[Castillo 2007a] Castillo, S.S.; Levy, M.; Thaikoottathil, J.V.; Goldkorn, T. Reactive nitrogen and oxygen species activate different sphingomyelinases to induce apoptosis in airway epithelial cells (2007), Exp. Cell Res., 313, 2680-2686.
[Castillo 2007b] Castillo, S.S.; Levy, M.; Wang, C.; Thaikoottathil, J.V.; Khan, E.; Goldkorn, T. Nitric oxide-enhanced caspase-3 and acidic sphingomyelinase interaction: a novel mechanism by which airway epithelial cells escape ceramide-induced apoptosis (2007), Exp. Cell Res., 313, 816-823.
[Tani 2007] Tani, M.; Hannun, Y.A. Neutral sphingomyelinase 2 is palmitoylated on multiple cysteine residues. Role of palmitoylation in subcellular localization (2007), J. Biol. Chem., 282, 10047-10056.
[Zeidan 2007] Zeidan, Y.H.; Hannun, Y.A. Activation of acid sphingomyelinase by protein kinase Cdelta-mediated phosphorylation (2007), J. Biol. Chem., 282, 11549-11561.
[Clarke 2007] Clarke, C.J.; Truong, T.G.; Hannun, Y.A. Role for neutral sphingomyelinase-2 in tumor necrosis factor alpha-stimulated expression of vascular cell adhesion molecule-1 (VCAM) and intercellular adhesion molecule-1 (ICAM) in lung epithelial cells: p38 MAPK is an upstream regulator of nSMase2 (2007), J. Biol. Chem., 282, 1384-1396.
[Walton 2006] Walton, K.A.; Gugiu, B.G.; Thomas, M.; Basseri, R.J.; Eliav, D.R.; Salomon, R.G.; Berliner, J.A. A role for neutral sphingomyelinase activation in the inhibition of LPS action by phospholipid oxidation products (2006), J. Lipid Res., 47, 1967-1974.
[Coll 2007] Coll, O.; Morales, A.; Fernandez-Checa, J.C.; Garcia-Ruiz, C. Neutral sphingomyelinase-induced ceramide triggers germinal vesicle breakdown and oxidant-dependent apoptosis in Xenopus laevis oocytes (2007), J. Lipid Res., 48, 1924-1935.
[Kornhuber 2008] Kornhuber, J.; Tripal, P.; Reichel, M.; Terfloth, L.; Bleich, S.; Wiltfang, J.; Gulbins, E. Identification of new functional inhibitors of acid sphingomyelinase using a structure-property-activity relation model (2008), J. Med. Chem., 51, 219-237.
[Adamy 2007] Adamy, C.; Mulder, P.; Khouzami, L.; Andrieu-abadie, N.; Defer, N.; Candiani, G.; Pavoine, C.; Caramelle, P.; Souktani, R.; Le Corvoisier, P.; Perier, M.; Kirsch, M.; Damy, T.; Berdeaux, A.; Levade, T.; Thuillez, C.; Hittinger, L.; Pecker, F. Neutral sphingomyelinase inhibition participates to the benefits of N-acetylcysteine treatment in post-myocardial infarction failing heart rats (2007), J. Mol. Cell. Cardiol., 43, 344-353.
[Duan 2006b] Duan, R.; Cheng, Y.; Joensson, B.A.; Ohlsson, L.; Herbst, A.; Hellstroem-Westas, L.; Nilsson, A. Human meconium contains significant amounts of alkaline sphingomyelinase, neutral ceramidase, and sphingolipid metabolites (2006), Pediatr. Res., 61, 61-66.
[Cheng 2007b] Cheng, Y.; Kozubek, A.; Ohlsson, L.; Sternby, B.; Duan, R.D. Curcumin decreases acid sphingomyelinase activity in colon cancer Caco-2 cells (2007), Planta Med., 73, 725-730.
[Bock 2007] Bock, J.; Liebisch, G.; Schweimer, J.; Schmitz, G.; Rogler, G. Exogenous sphingomyelinase causes impaired intestinal epithelial barrier function (2007), World J. Gastroenterol., 13, 5217-5225.
[Jafurulla 2008] Jafurulla, M.; Pucadyil, T.J.; Chattopadhyay, A. Effect of sphingomyelinase treatment on ligand binding activity of human serotonin1A receptors (2008), Biochim. Biophys. Acta, 1778, 2022-2025.
[Kim 2008] Kim, W.J.; Okimoto, R.A.; Purton, L.E.; Goodwin, M.; Haserlat, S.M.; Dayyani, F.; Sweetser, D.A.; McClatchey, A.I.; Bernard, O.A.; Look, A.T.; Bell, D.W.; Scadden, D.T.; Haber, D.A. Mutations in the neutral sphingomyelinase gene SMPD3 implicate the ceramide pathway in human leukemias (2008), Blood, 111, 4716-4722.
[Andersson 2008] Andersson, D.; Kotarsky, K.; Wu, J.; Agace, W.; Duan, R.D. Expression of alkaline sphingomyelinase in yeast cells and anti-inflammatory effects of the expressed enzyme in a rat colitis model (2008), Digest. Dis. Sci., 54, 1440-1448.
[Dodge 2009] Dodge, J.C.; Clarke, J.; Treleaven, C.M.; Taksir, T.V.; Griffiths, D.A.; Yang, W.; Fidler, J.A.; Passini, M.A.; Karey, K.P.; Schuchman, E.H.; Cheng, S.H.; Shihabuddin, L.S. Intracerebroventricular infusion of acid sphingomyelinase corrects CNS manifestations in a mouse model of Niemann-Pick A disease (2009), Exp. Neurol., 215, 349-357.
[Smith 2008a] Smith, E.L.; Schuchman, E.H. The unexpected role of acid sphingomyelinase in cell death and the pathophysiology of common diseases (2008), FASEB J., 22, 3419-3431.
[Corcoran 2008] Corcoran, C.A.; He, Q.; Ponnusamy, S.; Ogretmen, B.; Huang, Y.; Sheikh, M.S. Neutral sphingomyelinase-3 is a DNA damage and nongenotoxic stress-regulated gene that is deregulated in human malignancies (2008), Mol. Cancer Res., 6, 795-807.
[Ziegler 2009] Ziegler, R.J.; Brown, C.; Barbon, C.M.; DAngona, A.M.; Schuchman, E.H.; Andrews, L.; Thurberg, B.L.; McPherson, J.M.; Karey, K.P.; Cheng, S.H. Pulmonary delivery of recombinant acid sphingomyelinase improves clearance of lysosomal sphingomyelin from the lungs of a murine model of Niemann-Pick disease (2009), Mol. Genet. Metab., 97, 35-42.
[Clarke 2008] Clarke, C.J.; Guthrie, J.M.; Hannun, Y.A. Regulation of neutral sphingomyelinase-2 (nSMase2) by tumor necrosis factor-alpha involves protein kinase C-delta in lung epithelial cells (2008), Mol. Pharmacol., 74, 1022-1032.
[Smith 2008b] Smith, E.L.; Schuchman, E.H. Acid sphingomyelinase overexpression enhances the antineoplastic effects of irradiation in vitro and in vivo (2008), Mol. Ther., 16, 1565-1571.
[Zhang 2009b] Zhang, Y.; Duan, R.D. Boswellic acid inhibits expression of acid sphingomyelinase in intestinal cells (2009), Lipids Health Dis., 8, 51.
[Cheng 2009] Cheng, Y.; Liu, F.; Wu, J.; Zhang, Y.; Nilsson, A.; Duan, R.D. Ezetimibe inhibits expression of acid sphingomyelinase in liver and intestine (2009), Lipids, 44, 897-906.
[Arenz 2010] Arenz, C. Small molecule inhibitors of acid sphingomyelinase (2010), Cell. Physiol. Biochem., 26, 1-8.
[Clarke 2011] Clarke, C.J.; Mediwala, K.; Jenkins, R.W.; Sutton, C.A.; Tholanikunnel, B.G.; Hannun, Y.A. Neutral sphingomyelinase-2 mediates growth arrest by retinoic acid through modulation of ribosomal S6 kinase (2011), J. Biol. Chem., 286, 21565-21576.
[Jenkins 2011] Jenkins, R.W.; Idkowiak-Baldys, J.; Simbari, F.; Canals, D.; Roddy, P.; Riner, C.D.; Clarke, C.J.; Hannun, Y.A. A novel mechanism of lysosomal acid sphingomyelinase maturation: requirement for carboxyl-terminal proteolytic processing (2011), J. Biol. Chem., 286, 3777-3788.
[Perrotta 2010] Perrotta, C.; Clementi, E. Biological roles of Acid and neutral sphingomyelinases and their regulation by nitric oxide (2010), Physiology, 25, 64-71.
[Kumagai 2012] Kumagai, T.; Ishino, T.; Nakagawa, Y. Acidic sphingomyelinase induced by electrophiles promotes proinflammatory cytokine production in human bladder carcinoma ECV-304 cells (2012), Arch. Biochem. Biophys., 519, 8-16.
[Traini 2014] Traini, M.; Quinn, C.M.; Sandoval, C.; Johansson, E.; Schroder, K.; Kockx, M.; Meikle, P.J.; Jessup, W.; Kritharides, L. Sphingomyelin phosphodiesterase-like 3A (SMPDL3A) is a novel nucleotide phosphodiesterase regulated by cholesterol in human macrophages (2014), J. Biol. Chem., 289, 32895-32913.
[Miller 2012] Miller, M.E.; Adhikary, S.; Kolokoltsov, A.A.; Davey, R.A. Ebolavirus requires acid sphingomyelinase activity and plasma membrane sphingomyelin for infection (2012), J. Virol., 86, 7473-7483.
[Toth 2012] Toth, B.; Erdoes, M.; Szekely, A.; Ritli, L.; Bagossi, P.; Suemegi, J.; Marodi, L. Molecular genetic characterization of novel sphingomyelin phosphodiesterase 1 mutations causing Niemann-Pick disease (2012), JIMD Rep., 3, 125-129.
[He 2014] He, Q.; Wang, G.; Wakade, S.; Dasgupta, S.; Dinkins, M.; Kong, J.N.; Spassieva, S.D.; Bieberich, E. Primary cilia in stem cells and neural progenitors are regulated by neutral sphingomyelinase 2 and ceramide (2014), Mol. Biol. Cell, 25, 1715-1729.
[Rhein 2012] Rhein, C.; Tripal, P.; Seebahn, A.; Konrad, A.; Kramer, M.; Nagel, C.; Kemper, J.; Bode, J.; Muehle, C.; Gulbins, E.; Reichel, M.; Becker, C.M.; Kornhuber, J. Functional implications of novel human acid sphingomyelinase splice variants (2012), PLoS ONE, 7, e35467.
[Muehle 2013] Muehle, C.; Huttner, H.B.; Walter, S.; Reichel, M.; Canneva, F.; Lewczuk, P.; Gulbins, E.; Kornhuber, J. Characterization of acid sphingomyelinase activity in human cerebrospinal fluid (2013), PLoS ONE, 8, e62912.
[Bai 2015] Bai, A.; Kokkotou, E.; Zheng, Y.; Robson, S.C. Role of acid sphingomyelinase bioactivity in human CD4+ T-cell activation and immune responses (2015), Cell Death Dis., 6, e1828 .
[Klutzny 2017] Klutzny, S.; Lesche, R.; Keck, M.; Kaulfuss, S.; Schlicker, A.; Christian, S.; Sperl, C.; Neuhaus, R.; Mowat, J.; Steckel, M.; Riefke, B.; Prechtl, S.; Parczyk, K.; Steigemann, P. Functional inhibition of acid sphingomyelinase by fluphenazine triggers hypoxia-specific tumor cell death (2017), Cell Death Dis., 8, e2709 .
[Lim 2016] Lim, S.M.; Yeung, K.; Tresaugues, L.; Ling, T.H.; Nordlund, P. The structure and catalytic mechanism of human sphingomyelin phosphodiesterase like 3a--an acid sphingomyelinase homologue with a novel nucleotide hydrolase activity (2016), FEBS J., 283, 1107-1123 .
[Collenburg 2017] Collenburg, L.; Beyersdorf, N.; Wiese, T.; Arenz, C.; Saied, E.M.; Becker-Flegler, K.A.; Schneider-Schaulies, S.; Avota, E. The activity of the neutral sphingomyelinase is important in T cell recruitment and directional migration (2017), Front. Immunol., 8, 1007 .
[Gorelik 2017] Gorelik, A.; Liu, F.; Illes, K.; Nagar, B. Crystal structure of the human alkaline sphingomyelinase provides insights into substrate recognition (2017), J. Biol. Chem., 292, 7087-7094 .
[Xiong 2016] Xiong, Z.J.; Huang, J.; Poda, G.; Pomes, R.; Prive, G.G. Structure of human acid sphingomyelinase reveals the role of the saposin domain in activating substrate hydrolysis (2016), J. Mol. Biol., 428, 3026-3042 .